Pathway figure: Gene changes in the gluconeogenesis/glycolysis pathway in BeWo cells
Paper: A human cytotrophoblast-villous endothelium-fetal organ multi-cell model and the impact on gene and protein expression in placenta cytotrophoblast, fetal hepatocytes and fetal kidney epithelial cells. Helen N. Jones, et al. Placenta. 2025 Aug;168(NA). PMC12376020, F6
Automatic matches of the figure's words to Homo sapiens gene names (unchecked): LDHA, LDHB, LDHC, SLC2A1, GCK, HK2, PFKP, FBP1, PCK2, PC

Caption: A. Summary of gene expression changes (purple arrows/equals) in gluconeogenesis/glycolysis pathway genes in BeWo cells cultured for 24 h in media without FBS compared to BeWo cells cultured in media with FBS. B. Summary of gene expression changes in gluconeogenesis/glycolysis pathway genes in BeWo cells cultured for 24 h in media without FBS and with human insulin-like 1 growth factor (hIGF1) nanoparticle gene therapy compared to BeWo cells cultured in media with FBS (purple arrows/equals) and compared to BeWo cells cultured in media without FBS (orange arrows/equals). SLC2A1: solute carrier family 2 member 1. G6PC: glucose-6-phosphatase. FBP1: Fructose-1,6-bisphosphatase 1. PCK2: Phosphoenolpyruvate carboxykinase 2. HK2: hexokinase 2. PFKP: Phosphofructokinase, platelet. LDHA/B/C: lactate dehydrogenase A/B/C. (For interpretation of the references to colour in this figure legend, the reader is referred to the Web version of this article.)
